Regulon: LexA regulon
Species: Chloroflexus sp. Y-400-fl
Database: RegPrecise 3
Biological process: SOS response
Effector: DNA damage
Regulator family: LexA
Regulator locus tag: Chy400_0511
Regulog: LexA - Chloroflexia
Regulator type: Transcription factor
Regulation mode: repressor
Size: 11 genes in 9 operons
Method: comparative genomics reconstruction; positions are relative to the first gene's start codon

Regulated operons:
Operon polA
  Site: TAGCAAATCTGTGCGG at -30 (score 4.6)
  polA (Chy400_0368): DNA polymerase I (EC 2.7.7.7)
Operon Cagg_1574-Cagg_1573
  Site: TAGAACACTTGTTCTA at -177 (score 5.2)
  Cagg_1574 (Chy400_2036): Conserved hypothetical protein
  Cagg_1573 (Chy400_2037): Conserved hypothetical protein
Operon ssb
  Site: TCGCACAATAGTTCGA at -88 (score 4.6)
  ssb (Chy400_0945): Single-stranded DNA-binding protein
Operon Cagg_3684-gyrB
  Site: TAGAACATATGAACTA at -85 (score 4.4)
  Cagg_3684 (Chy400_3255): Conserved hypothetical protein
  gyrB (Chy400_3254): DNA gyrase subunit B (EC 5.99.1.3)
Operon recA
  Sites: TCGCACACCTGTGCTA at -126 (score 5.3); TAGCACATATGTACGG at -107 (score 4.8)
  recA (Chy400_1482): Recombinase A
Operon ruvB
  Site: GCGTACACCTGTGCGA at -37 (score 4.8)
  ruvB (Chy400_3332): Holliday junction DNA helicase RuvB
Operon ftsK
  Site: TCGCACAAATATGCTA at -67 (score 4.6)
  ftsK (Chy400_1345): Cell division protein FtsK
Operon parB
  Site: TGGCACAATTGTTCGG at -74 (score 4.5)
  parB (Chy400_2955): Chromosome partitioning protein ParB
Operon uvdE
  Site: ACGAACATTTGTCCTA at -101 (score 4.4)
  uvdE (Chy400_0262): UV damage repair endonuclease-like protein
